Pathway: exopolysaccharide biosynthesis
Organism: Ralstonia nicotianae (strain ATCC BAA-1114 / GMI1000) (Ralstonia solanacearum)

Class: Glycan metabolism

Member: Probable low molecular weight protein-tyrosine-phosphatase EpsP, gene epsP (RSp1019), UniProt P58596, EC 3.1.3.48
  O-phospho-L-tyrosyl-[protein] + H2O = L-tyrosyl-[protein] + phosphate [RHEA:10684]
  Function: May be involved in assembly or function of the EPS I polymerization/export complex and/or the EpsB ATPase. Alternatively it may function in the removal of the terminal phosphate from C55-isoprenyl pyrophosphate in order to recycle the C55-isoprenyl phosphate lipid carrier used in the synthesis of polysaccharide repeat units (By similarity).
